Gpr33: innate immunity interactions
Curated in InnateDB. Organism: Mus musculus.

Stat4 interacts with Gpr33 (transcriptional regulation; Gpr33 dna). chromatin immunoprecipitation array, CD4-positive helper T cell, PMID 19710469